iron/zinc/manganese/copper transport system substrate-binding protein
KEGG ortholog K11704
Symbol: mtsA

Pathways:
  ABC transporters (map02010)
